MNXR178805: TRANS-RXNAVI-26433.ce.brachyexp.L-XYLOSE_L-XYLOSE

Reaction: L-xylose [side 1] = L-xylose [side 2]
Mass and charge balanced. Transport between compartments.
Compounds:
- L-xylose (MNXM734858; chebi:17979), C5H10O5, charge 0, SMILES O=C[C@@H](O)[C@H](O)[C@@H](O)CO

The same reaction in each source database:
- ModelSEED rxn29478 (TRANS-RXNAVI-26433.ce.brachyexp.L-XYLOSE_L-XYLOSE): C11476 [outside] = C11476 [inside]
